Respiratory Syncytial Virus Infection Pathway

Organism: Homo sapiens
Source: Reactome R-HSA-9820952; GO: response to virus (GO:0009615)

Infection with human respiratory syncytial virus (hRSV) is transmitted through close contact, fomites, and aerosolized droplets. RSV first infects the epithelial lining of the upper respiratory tract and nasopharynx where the virus begins to replicate, and from there it may spread to the lower respiratory tract - bronchioles and alveoli - especially in infants. Immune response to RSV infection increases mucus production which, in combination with inflammation, leads to the narrowing of airways and bronchiolitis. Experimental vaccination with a formalin-inactivated RSV has been associated with vaccine-enhanced disease, which has hindered vaccine development and led to advancement of costly and modestly effective therapies based on monoclonal antibodies (mAb) and small molecules, which act to block RSV entry and have been reserved for high-risk patients (reviewed in Battles and McLellan 2019, and Pandya et al. 2019). Recently, a prophylactic mAb Nirsevimab was approved for use in all infants (reviewed in Keam 2023). Some of the preF vaccines, which elicit immune response against the pre-fusion conformation of the F protein (pre-F), are in the late stages of clinical trial or undergoing approval for being used in elderly patients and pregnant women (reviewed in Jenkins et al. 2023).
RSV is classified into two distinct subtypes, RSV A and RSV B, predominantly based on antigenic and sequence-based variations in the viral envelope protein G, involved in virus attachment to the host cells. Multiple RSV genotypes are often in co-circulation with a dominance shift between RSV A and RSV B subtypes occurring every 1-2 years. The majority of RSV molecular studies use a limited number of historical isolates, the so-called laboratory strains, of which hRSV A substrain A2 is the most commonly used. If not indicated otherwise, the events described in this pathway refer to findings from hRSV A2-based studies.
For review, please refer to Battles and McLellan 2019, and Pandya et al. 2019.
References, PMID: 36851260, 30723301, 31117229, 36577878

Parent pathway: Viral Infection Pathways
Child pathways:
- Respiratory syncytial virus (RSV) genome replication, transcription and translation
- Respiratory syncytial virus (RSV) attachment and entry
- Assembly and release of respiratory syncytial virus (RSV) virions
- RSV-host interactions

Participating genes (sub-pathways included) (124): 472406334, 472418861, 472419397, 472423423, AGRN, ARIH1, BCAP31, BECN1, CCNC, CD14, CD209, CDK19, CDK8, CLEC4M, CREBBP, CSNK2A1, CSNK2A2, CSNK2B, CUL5, CX3CR1, EGFR, EIF2AK2, ELOB, ELOC, EP300, FURIN, GPC1, GPC2, GPC3, GPC4, GPC5, GPC6, H2BC15, HERC5, HSP90AA1, HSP90AB1, HSPA8, HSPG2, IFIH1, IFNA1, IFNA10, IFNA14, IFNA16, IFNA17, IFNA2, IFNA21, IFNA4, IFNA5, IFNA6, IFNA7, IFNA8, IFNAR1, IFNAR2, IFNB1, IGF1R, IRF3, ISG15, JAK1, KPNB1, LY96, MAP1B, MAVS, MED1, MED10, MED11, MED12, MED13, MED13L, MED14, MED15, MED16, MED17, MED18, MED19, MED20, MED21, MED22, MED23, MED24, MED25, MED26, MED27, MED28, MED29, MED30, MED31, MED4, MED6, MED7, MED8, MED9, NUCLEOLIN, OAS2, PPP1CA, PPP1CB, PPP1CC, RAB5A, RAB5B, RAB5C, RBX1, RIGI, RPS27A, SDC1, SDC2, SDC3, SDC4, SEC11A, SEC11C, SPCS1, SPCS2, SPCS3, STAT2, TLR2, TLR3, TLR4, TLR6, TLR7, TRIM25, TYK2, UBA52, UBB, UBC, UBE2L6, XPO1
Human respiratory syncytial virus A genes: KT992094, U39662
Human respiratory syncytial virus A2 genes: 1B, 1C, F, G, L, M, M2-1, M2-2, N, P, SH